HACE1 (Homo sapiens): relations recorded in PhosphoSitePlus

HACE1 has its phosphorylation controlled by PAK1 [PMID 21659604, 21983960, 22424773, 22496350, 23312004, 23749302 and 3 more]; PAK2 [PMID 21659604, 21983960, 22424773, 22496350, 23312004, 23749302 and 3 more].